Curated chemical-gene interactions, Comparative Toxicogenomics Database
Organism: Rattus norvegicus

Interactions in context:
- the compound inhibits the reaction [Lipopolysaccharides results in increased secretion of CXCL8 protein] (PMID 18197913)
- the compound inhibits the reaction [Lipopolysaccharides results in increased secretion of IL1B protein] (PMID 18197913)
- the compound inhibits the reaction [Lipopolysaccharides results in increased expression of MUC5AC mRNA] (PMID 18197913)
- the compound inhibits the reaction [Lipopolysaccharides results in increased expression of MUC5AC protein] (PMID 18197913)
- the compound inhibits the reaction [Diethylnitrosamine results in increased activity of [NFKB1 protein binds to RELA protein]] (PMID 16061884)
- the compound inhibits the reaction [Diethylnitrosamine results in increased activity of NOS2 protein] (PMID 16061884)
- the compound inhibits the reaction [Lipopolysaccharides results in increased secretion of TNF protein] (PMID 18197913)

Effects on cell and tissue processes:
- the compound inhibits the reaction [Diethylnitrosamine results in increased membrane lipid catabolic process], in Liver (PMID 16061884)

Compound: Roxithromycin (MeSH D015575)
